MNXR205721: reaction in the MetaNetX namespace

Reaction: Protein-L-Cysteine + Dna-Containing-6-O-Methylguanine = Protein-S-Methyl-L-Cysteine + Dna-Containing-Guanine
Mass and charge balanced.
Compounds:
- Protein-L-Cysteine (MNXM1563714; vmhM:M00200), C4H6N2O2S*2, charge 0, SMILES [*]NC(=O)[C@H](CS)NC([*])=O
- Dna-Containing-6-O-Methylguanine (MNXM1563754; vmhM:M01719), C21H32N5O17P3*2, charge 0, SMILES [*][C@H]1C[C@H](OP(=O)(O)OC[C@H]2O[C@@H](N3C=NC4=C(OC)N=C(N)N=C43)C[C@@H]2OP(=O)(O)OC[C@H]2O[C@@H]([*])C[C@@H]2O)[C@@H](COP(=O)(O)O)O1
- Protein-S-Methyl-L-Cysteine (MNXM1563725; vmhM:M00216), C5H8N2O2S*2, charge 0, SMILES [*]NC(=O)[C@H](CSC)NC([*])=O
- Dna-Containing-Guanine (MNXM1563755; vmhM:M01720), C20H30N5O17P3*2, charge 0, SMILES [*][C@H]1C[C@H](OP(=O)(O)OC[C@H]2O[C@@H](N3C=NC4=C3N=C(N)NC4=O)C[C@@H]2OP(=O)(O)OC[C@H]2O[C@@H]([*])C[C@@H]2O)[C@@H](COP(=O)(O)O)O1

The same reaction in each source database:
- VMH HMR_9498: Protein-L-Cysteine + Dna-Containing-6-O-Methylguanine => Dna-Containing-Guanine + Protein-S-Methyl-L-Cysteine
